Relations between molecules in a Homo sapiens pathway from INOH.
The pairs below are inferred automatically from reactions and complexes. Any citations are for those, not for the pair itself. Where INOH names a whole class, such as kinases, every member is listed, tested or not.

Each of ITP, IDP is consumed under control of NME1, NME2, NME3, NME4, NME5, NME6, NME7.
ITP is used to produce ATP, IDP.
IDP is used to produce ITP.
Each of NME1, NME2, NME3, NME4, NME5, NME6, NME7 controls production of IDP, ITP.
ITP reacts with ADP.

Genes (7): NME1, NME2, NME3, NME4, NME5, NME6, NME7
Small molecules (4): ADP; ATP; IDP; ITP

Pathway: ATP + IDP = ADP + ITP ( Purine nucleotides and Nucleosides metabolism )